# ALAD
Organism: Homo sapiens

Complexes listed under this subunit:
ALAD x2 [PDB; PDB:5hnr, PDB:5hms, PDB:1e51, PDB:1pv8]